mRNA N(1)-methyladenine demethylase
Rhea reaction RHEA:49516

Enzyme classification: EC 1.14.11.54, mRNA N(1)-methyladenine demethylase
Equation: an N(1)-methyladenosine in mRNA + 2-oxoglutarate + O2 = an adenosine in mRNA + formaldehyde + succinate + CO2
Left side:
- an N(1)-methyladenosine in mRNA: GENERIC:12415; reactive part N(1)-methyladenosine 5'-phosphate residue (CHEBI:74491)
- 2-oxoglutarate [2-oxoglutarate(2−)]: CHEBI:16810; formula C5H4O5, charge -2; SMILES O=C([O-])CCC(=O)C(=O)[O-]
- O2 [dioxygen]: CHEBI:15379; formula O2, charge 0; SMILES O=O
Right side:
- an adenosine in mRNA: GENERIC:12414; reactive part AMP residue (CHEBI:74411)
- formaldehyde: CHEBI:16842; formula CH2O, charge 0; SMILES C=O
- succinate [succinate(2−)]: CHEBI:30031; formula C4H4O4, charge -2; SMILES O=C([O-])CCC(=O)[O-]
- CO2 [carbon dioxide]: CHEBI:16526; formula CO2, charge 0; SMILES O=C=O
Reaction SMILES (left to right): *O[C@H]1[C@@H](O)[C@H](N2C=NC3=C2N=CN(C)C3=N)O[C@@H]1COP(*)(=O)[O-].O=C([O-])CCC(=O)C(=O)[O-].O=O>>*O[C@H]1[C@@H](O)[C@H](N2C=NC3=C2N=CN=C3N)O[C@@H]1COP(*)(=O)[O-].[H]C([H])=O.O=C([O-])CCC(=O)[O-].O=C=O
Status: approved, chemically balanced.
Gene Ontology function: GO:1990930 mRNA N1-methyladenosine dioxygenase activity
Cross-references: MetaCyc RXN-17810

Enzymes curated in Swiss-Prot (4 proteins, 4 organisms):
- Bos taurus (Bovine): ALKBH3, Alpha-ketoglutarate-dependent dioxygenase alkB homolog 3 (Q32L00; by similarity)
- Homo sapiens (Human): ALKBH3, Alpha-ketoglutarate-dependent dioxygenase alkB homolog 3 (Q96Q83; curator inference; PMID:26863196)
- Mus musculus (Mouse): Alkbh3, Alpha-ketoglutarate-dependent dioxygenase alkB homolog 3 (Q8K1E6; by similarity)
- Rattus norvegicus (Rat): Alkbh3, Alpha-ketoglutarate-dependent dioxygenase alkB homolog 3 (Q5XIC8; by similarity)

Literature: PMID:16858410, PMID:22055184, PMID:26863196, PMID:26863410
